MNXR136474: rbs_296

Reaction: FruA-EIIA (MNXM11598) + HPr-His15-phosphate (MNXM4011) = FruA-EIIA-phosphate (MNXM11599) + HPr (MNXM3033)
Not balanced or not checked.

The same reaction in each source database:
- ModelSEED rxn11094 (rbs_296): HPr-His15-phosphate + FruA-EIIA = HPr + FruA-EIIA-phosphate
